Organism: Hyphomonas neptunium (strain ATCC 15444)

Sub-pathway: succinate from succinyl-CoA (ligase route)
Step 1 of 1: Succinate--CoA ligase [ADP-forming] subunit beta, gene sucC (HNE_0310), UniProt Q0C5F3, EC 6.2.1.5
  succinyl-CoA + ADP + phosphate => succinate + ATP + CoA [RHEA:17661]
  succinyl-CoA + GDP + phosphate => GTP + succinate + CoA [RHEA:22120]
  Cofactors: Mg(2+)
  Function: Succinyl-CoA synthetase functions in the citric acid cycle (TCA), coupling the hydrolysis of succinyl-CoA to the synthesis of either ATP or GTP and thus represents the only step of substrate-level phosphorylation in the TCA. The beta subunit provides nucleotide specificity of the enzyme and binds the substrate succinate, while the binding sites for coenzyme A and phosphate are found in the alpha subunit.
  Evidence for the pathway: by sequence model

Pathway: tricarboxylic acid cycle (carbohydrate metabolism) in Hyphomonas neptunium (strain ATCC 15444).
